SKIC8 (Homo sapiens): relations recorded in Comparative Toxicogenomics Database
This database curates links between chemicals and genes. Its gene-to-gene pairs are inferred by rule, often only because both genes are linked to the same chemical, so the cited papers may not show a direct effect.

SKIC8 has its expression controlled by FGF2 [PMID 37664457]; INS [PMID 28628672]; TP53 [PMID 15016801].
SKIC8 is affected by (-)-epigallocatechin 3-gallate [PMID 22079256]; 3-isobutyl-1-methyl-7H-xanthine [PMID 28628672]; 5-fluorouracil; acrolein [PMID 32699268]; alpha-pinene [PMID 32699268]; atrazine [PMID 22378314]; bisphenol A [PMID 28628672, 37567409]; chromium(6+) [PMID 30690063]; cisplatin [PMID 27392435]; copper(II) sulfate [PMID 19549813]; cyclosporin A [PMID 25562108]; deguelin [PMID 33512557]; dexamethasone [PMID 28628672]; dicrotophos [PMID 28302478]; indometacin [PMID 28628672]; isotretinoin [PMID 20436886]; ivermectin [PMID 32959892]; lead(0) [PMID 19921347]; ozone [PMID 32699268]; potassium chromate [PMID 22079256, 22714537]; quercetin [PMID 21632981]; rotenone [PMID 33512557]; temozolomide [PMID 31758290]; valproic acid [PMID 23179753, 25979313]; volatile organic compound [PMID 32699268].
SKIC8 is affected by vorinostat [PMID 27188386].